WP4545 (SBML model, repository egonw/lipidmaps-wp-curation) (part 1 of 2)
Converted automatically from a diagram. The converter did not recognize some arrows, so a reaction below may stand for an inhibition or another kind of link.

Publication: PMID 31698146, PMID 27068984

The Oxysterol group of compounds are oxygenated derivatives of cholesterol or its sterol precursors, e.g. 7-dehydrocholesterol (7-DHC) or desmosterol. There are three mechanisms leading to the formation of oxysterols: 1) Enzymatically (first steps of sterol metabolism, being intermediates for the formation of steroid hormones, bile acids and 1,25-dihydroxyvitamin D3), 2) Non-enzymatically by encountering reactive oxygen species (ROS), providing a second pool of metabolites (this pool also includes oxidized cholesterol molecules taken in from diet), see https://www.wikipathways.org/instance/WP5064, and 3) Generation by the gut microflora and uptake through the enterohepatic circulation.
Previously oxysterols where though to be inactive metabolic intermediates, however recent findings have established that these metabolites are involved in cholesterol homoeostasis, can be ligands to nuclear and G protein-coupled receptors and biomarkers of diseases (for example Niemann-Pick disease).
This pathway drawing was inspired by Figure 3 of the review article by Griffiths et al. 2016, and has been extended with immune system, receptor agonists, steroidal alkaloid and biomarker information from the same paper. This pathway has been updated with Figure 1 from Griffiths et al. 2020 (green areas), Figure 2 (yellow area) and Figure 3 (blue area).
[-:-] Unknown node in line: Comment [CONVERSION:idd752bad7] Interaction is not connected [CATALYSIS:f1c4f] Interaction is not connected [LINE:b384f] Invalid interaction type. [STIMULATION:f8e43] Invalid interaction type. [LINE:fc89c] Invalid interaction type. [LINE:bdd99] Invalid interaction type. [STIMULATION:bbcfc] Invalid interaction type. [STIMULATION:ec457] Invalid interaction type. [LINE:b6096] Invalid interaction type. [LINE:f16ad] Invalid interaction type. [LINE:c5cc4] Invalid interaction type. [STIMULATION:f8548] Interaction can not connect two anchors. [ARROW:b87f2] Invalid interaction type "ARROW" as an output from reaction. [CATALYSIS:id8bb0fa0a] Interaction edge is invalid (one end is not connected). [ARROW:fb85e] Invalid interaction type "ARROW" as an output from reaction. [ARROW:a9651] Invalid interaction type "ARROW" as an output from reaction. [ARROW:f4c27] Invalid interaction type "ARROW" as an output from reaction. [ARROW:eefbe] Invalid interaction type "ARROW" as an output from reaction. [ARROW:c1d32] Invalid interaction type "ARROW" as an output from reaction. [ARROW:fd695] Invalid interaction type "ARROW" as an output from reaction. [ARROW:d679f] Invalid interaction type "ARROW" as an output from reaction. [STIMULATION:dd8ce] Interaction can not connect two anchors. [ARROW:e62e7] Invalid interaction type "ARROW" as an output from reaction. [ARROW:e2906] Invalid interaction type "ARROW" as an output from reaction. [ARROW:af847] Invalid interaction type "ARROW" as an output from reaction. [Label:bc113] Label cannot be part of reaction. Tranforming to Unknown [Label:c4bca] Label cannot be part of reaction. Tranforming to Unknown [Label:e9805] Label cannot be part of reaction. Tranforming to Unknown [Label:ebe2e] Label cannot be part of reaction. Tranforming to Unknown [Label:e4ea9] Label cannot be part of reaction. Tranforming to Unknown [Label:eecb3] Label cannot be part of reaction. Tranforming to Unknown [Label:da1d0] Label cannot be part of reaction. Tranforming to Unknown [Label:c2f8f] Label cannot be part of reaction. Tranforming to Unknown [Label:c67d5] Label cannot be part of reaction. Tranforming to Unknown [Label:c751b] Label cannot be part of reaction. Tranforming to Unknown [-:-] Miriam data (PUBMED: 31698146) for f6fd9 already exists. Ignoring... [HeterodimerAssociationReaction:bd9bf] Reaction should contain at least 2 reactants. GraphId: bd9bf [HeterodimerAssociationReaction:ae9da] Reaction should contain at least 2 reactants. GraphId: ae9da [HeterodimerAssociationReaction:dfc07] Reaction should contain at least 2 reactants. GraphId: dfc07 [-:-] Miriam data (PUBMED: 23673625) for f4767 already exists. Ignoring... [HeterodimerAssociationReaction:d2dec] Reaction should contain at least 2 reactants. GraphId: d2dec [HeterodimerAssociationReaction:a3fd1] Reaction should contain at least 2 reactants. GraphId: a3fd1 [HeterodimerAssociationReaction:e13d7] Reaction should contain at least 2 reactants. GraphId: e13d7 [-:-] Miriam data (PUBMED: 30578919) for ddcb9 already exists. Ignoring... [-:-] Miriam data (PUBMED: 30578919) for ddcb9 already exists. Ignoring... [HeterodimerAssociationReaction:c9871] Reaction should contain at least 2 reactants. GraphId: c9871 [-:-] Miriam data (PUBMED: 23673625) for b23dc already exists. Ignoring... [HeterodimerAssociationReaction:eaf1e] Reaction should contain at least 2 reactants. GraphId: eaf1e [HeterodimerAssociationReaction:eb006] Reaction should contain at least 2 reactants. GraphId: eb006 [HeterodimerAssociationReaction:f08a5] Reaction should contain at least 2 reactants. GraphId: f08a5 [HeterodimerAssociationReaction:af66f] Reaction should contain at least 2 reactants. GraphId: af66f [HeterodimerAssociationReaction:ea2fa] Reaction should contain at least 2 reactants. GraphId: ea2fa [HeterodimerAssociationReaction:fec4a] Reaction should contain at least 2 reactants. GraphId: fec4a

Compartments: Peroxisomal side-chain shortening (size 1); Blood-Brain-Barrier   (size 1); default (size 1)

Species
- 7α,24S-Dihydroxycholesterol,: symbol species_0; in default; initial 0. aka 7α,24S-Dihydroxycholesterol, Found in human plasma [PMID:31009661]
- Cholic acid: symbol species_1; in default; initial 0
- LXR-beta [default]: symbol species_2; initial 0; UniProt P55055 NR1H2
- 7α,25-Dihydroxycholest
-4-en-3-one: symbol species_3; in default; initial 0. aka 7α,25-dihydroxycholest-4-en-3-one
- UGT3A1: symbol species_4; in default; initial 0; UniProt Q6NUS8 UGT3A1
- CTX: symbol species_5; in default; initial 0; OMIM:213700. AKA CEREBROTENDINOUS XANTHOMATOSIS Deficiency in this enzyme's activity leads to a mild phenotype in mouse as compared to humans [PMID:9614081]
- 7α-Hydroxycholesterol: symbol species_6; in default; initial 0. AKA 7α-hydroxycholesterol (7α-HC)
- LXR-alpha [default]: symbol species_7; initial 0; UniProt P13133 PETE
- HSD11B2: symbol species_8; in default; initial 0; UniProt P80365 HSD11B2
- PXR: symbol species_9; in default; initial 0; UniProt O75469 NR1I2
- 7α,12α-Dihydroxy
-3-oxocholest-4-en-
(25R)26-oic acid: symbol species_10; in default; initial 0. aka 7-alpha,12-alpha-diHydroxy-3-oxocholest-4-en-(25R)26-oic acid (not available in Wikidata)
- ec298: symbol species_11; in default; initial 0
- CYP27A1 [default]: symbol species_12; initial 0; hgnc CYP27A1
- 7α-Hydroxy-3-oxochol-
4-en-24-oic acid: symbol species_13; in Peroxisomal side-chain shortening; initial 0
- EBI2: symbol species_14; in default; initial 0; UniProt P32249 GPR183. AKA G protein-coupled receptor EBI2 (GPR183)
- 7α-Hydroxy-3-
oxocholest-4-en-
(25R)26-oic acid: symbol species_15; in default; initial 0. aka 7-Hydroxy-3-oxocholest-4-en-(25R)26-oic acid
- ACOT7L: symbol species_16; in default; initial 0; UniProt Q6ZUV0 ACOT7L. "Could be the product of a pseudogene. The peptide used to produce antibodies against ACOT7L matches at 85% with ACOT7 and the antibodies may not be specific to ACOT7L." [https://www.uniprot.org/uniprot/Q6ZUV0]
- CYP27A1 [default]: symbol species_17; initial 0; UniProt Q02318 CYP27A1
- Cholestane-3β,
5α,6β-triol: symbol species_18; in default; initial 0. AKA cholestane-3β,5α,6β-triol "Biomarker for NPC1; elevated levels of cholestane-3β,5α,6β-triol in plasma from NPC1 patients." [PMID: 21048217].
- IL-17F: symbol species_19; in default; initial 0; UniProt Q96PD4 IL17F. "IL-17 familiy is essential in host defense and may play key pathogenic roles in autoimmune diseases." [PMID: 25092323]
- AKR1D1: symbol species_20; in default; initial 0; hgnc AKR1D1
- BAAT: symbol species_21; in default; initial 0; hgnc BAAT. amino acid N-acyl transferase
- BA-delta5-3beta,7beta-diol 7betaGlcNAc: symbol species_22; in default; initial 0
- 7α,12α-Dihydroxy-3-oxochol-4-en-24-oic: symbol species_23; in default; initial 0. aka 7a,12a-Dihydroxy-3-oxochol-4-en-24-oic acid
- DBPD: symbol species_24; in Peroxisomal side-chain shortening; initial 0; OMIM:261515. AKA D-BIFUNCTIONAL PROTEIN DEFICIENCY
- 7α(25S)26-Dihydroxycholest
-4-en-3-one: symbol species_25; in default; initial 0. aka 7α,(25S)26-dihydroxycholest-4-en-3-one
- LKDMN: symbol species_26; in Peroxisomal side-chain shortening; initial 0; OMIM:613724. AKA LEUKOENCEPHALOPATHY WITH DYSTONIA AND MOTOR NEUROPATHY;
- Cholesterol: symbol species_27; in default; initial 0
- ROR-γt : symbol species_28; in default; initial 0; UniProt F1D8P6. AKA RAR-related orphan receptor gamma (RORγt); consists of 2 isoforms: RORγ and RORγt. This nuclear receptor is required for generating IL-17-producing CD4(+) Th17 T cells. "RORγt (also known as RORγ2) – produced from an mRNA identical to that of RORγ, except that the two 5'-most exons are replaced by an alternative exon, located downstream in the gene. This causes a different, shorter N-terminus." [https://en.wikipedia.org/wiki/RAR-related_orphan_receptor_gamma]
- NP Type B
NPC1
NP type A: symbol species_29; in default; initial 0
- 7β,(25R)26-Dihydroxycholesterol: symbol species_30; in default; initial 0. AKA 7β,26-dihydroxycholesterol (7β,26-diHC).
- CYP27A1 [default]: symbol species_31; initial 0; UniProt Q02318 CYP27A1
- 25-Hydroxycholesterol: symbol species_32; in default; initial 0. AKA 25-Hydroxycholesterol Produced by macrophages [PMID: 19805370, 19502589, 23273843], in vivo [PMID: 25104388].
- 3β-Hydroxy-7-oxochol-5-en-
24-oic acid: symbol species_33; in default; initial 0
- 3β-Hydroxy-7-oxocholest-5-en-
(25R)26-oic acid: symbol species_34; in default; initial 0
- 7α,24R-Dihydroxy-3-oxocholest-
4-en-(25R)26-oyl-CoA: symbol species_35; in Peroxisomal side-chain shortening; initial 0
- 24S-hydroxycholesterol: symbol species_36; in default; initial 0. AKA 24S-hydroxycholesterol Can corss the Blood-Brain-Barrier (to remove cholesterol from brain tissue) [PMID:8790411; 9717719]
- histamine: symbol species_37; in default; initial 0
- cd4b1: symbol species_38; in default; initial 0
- AKR1C4: symbol species_39; in default; initial 0; hgnc AKR1C4
- 7α,24S-Dihydroxycholest
-4-en-3-one: symbol species_40; in default; initial 0. aka 7α,24S-Dihydroxycholest-4-en-3-one
- 7α, 12α,(25R)26−
Trihydroxycholest
-4-en-3-one: symbol species_41; in default; initial 0. aka 7alpha,12alpha,(25R)26-trihydroxycholest-4-en-3-one
- 7α−Hydroxycholest
-4-en-3-one [default]: symbol species_42; initial 0; CHEBI:17899. aka 7α-hydroxycholest-4-en-3-one "7α−HCO is a ligand to the pregnane X receptor (PXR), a member of the nuclear receptor superfamily" [PMID:31698146]
- SCPx (SCP2) [default]: symbol species_43; initial 0; hgnc SCP2
- CYP39A1: symbol species_44; in default; initial 0; hgnc CYP39A1. Mostly expressed in liver, also in brain [PMID:24309898,25409824 (mouse)]
- 7α,24S-Dihydroxy-3-oxocholest-
4-en-(25R)26-oic acid: symbol species_45; in Peroxisomal side-chain shortening; initial 0
- 3α,7α,12α−Trihydroxy-5β-cholestan
-(25R)26-oic acid: symbol species_46; in default; initial 0. AKA (25R)-3alpha,7alpha,12alpha-trihydroxy-5beta-cholestan-26-oic acid
- ACOT1: symbol species_47; in default; initial 0; UniProt Q86TX2 ACOT1
- LBP: symbol species_48; in Peroxisomal side-chain shortening; initial 0; hgnc LBP. L-bifunctional protein, aka MFP1, enoyl-CoA hydratase and 3-hydroxacyl CoA dehydrogenase EHHADH).
- CYP46A1: symbol species_49; in default; initial 0; UniProt Q9Y6A2 CYP46A1. Responsible for cholesterol homeostasis in brain [PMID:8790411]. Expressed mainly in Brain, however also small quantities in testis and ovary [PMID:24309898,25409824(mouse)].
- HSD3B7 [default]: symbol species_50; initial 0; hgnc HSD3B7
- 26-Hydroxy-7-oxocholesterol: symbol species_51; in default; initial 0
- ACOT [default]: symbol species_52; initial 0; EC 3.1.2.2. acyl-CoA thioesterase are a group of enzymes
- ACOT8: symbol species_53; in default; initial 0; UniProt O14734 ACOT8
- ACOT13: symbol species_54; in default; initial 0; UniProt Q9NPJ3 ACOT13
- 7α-Hydroxy-3,24-bisoxocholest-4-
en-(25R)26-oyl-CoA: symbol species_55; in Peroxisomal side-chain shortening; initial 0
- IL-17D: symbol species_56; in default; initial 0; UniProt Q8TAD2 IL17D. "IL-17 familiy is essential in host defense and may play key pathogenic roles in autoimmune diseases." [PMID: 25092323]
- BACS (SLC27A5) [Peroxisomal side-chain shortening]: symbol species_57; initial 0; hgnc SLC27A5. Bile Acid CoA ligase (or synthetase) microsomal protein mostly expressed in liver [PMID:24309898, 25409824(mouse)]
- CYP8B1: symbol species_58; in default; initial 0; hgnc CYP8B1
- ACOT15: symbol species_59; in default; initial 0; UniProt Q8N1Q8 THEM5
- ACOT4: symbol species_60; in default; initial 0; UniProt Q8N9L9 ACOT4. "Compared to mouse peroxisomal succinyl-coenzyme A thioesterase/ACOT4, the human enzyme has a broad substrate specificity overlapping the activity of three mouse acyl-coenzyme A thioesterases, providing an explanation for the unexpectedly low number of acyl-coenzyme A thioesterase genes in the human genome [PMID:16940157]" [https://www.uniprot.org/uniprot/Q8N9L9]
- CYP3A4 [default]: symbol species_61; initial 0; hgnc CYP3A4. CYP3A11 in mouse is responsible for this conversion! [pmid:31698146;11454857]
- ad306: symbol species_62; in Peroxisomal side-chain shortening; initial 0
- (25R)26-Hydroxycholesterol
: symbol species_63; in default; initial 0. "AKA (25R)26-hydroxycholesterol; Named with systematic nomenclature, where hydroxylation at the terminal side chain of cholesterol is on C-26 leading to 26-hydroxycholesterol (26-HC) which may have 25R or 25S stereochemistry [26]. Unless stated otherwise 25R stereochemistry is assumed. In much of the literature (25R)26-HC is referred to 27-hydroxycholesterol (27-HC), presumably the 25R isomer." [PMID:22366074] "26-HC, 25R-stereochemistry is assumed unless indicated otherwise, also called 27-hydroxycholesterol" [PMID:31698146]
- Estrogen receptor beta: symbol species_64; in default; initial 0; UniProt Q92731 ESR2. Expressed in vascular cells.
- HSD3B7 [default]: symbol species_65; initial 0; UniProt Q9H2F3 HSD3B7
- IL-17B: symbol species_66; in default; initial 0; UniProt Q9UHF5 IL17B. "IL-17 familiy is essential in host defense and may play key pathogenic roles in autoimmune diseases." [PMID: 25092323]
- 5α,6α-Epoxycholesterol: symbol species_67; in default; initial 0. AKA 5,6α-epoxycholesterol
- 7α,24S-Dihydroxy-3-oxocholest
-4-en-(25R)26-oic acid: symbol species_68; in default; initial 0. aka 7α,24S-Dihydroxy-3-oxocholest-4-en-26-oic acid Identified in human plasma [PMID:29960034] and CSF [PMID:30578919,29960034]
- Chenodeoxycholic acid: symbol species_69; in Peroxisomal side-chain shortening; initial 0
- 7α,25-Dihydroxy-3-oxocholest
-4-en-26-oic acid: symbol species_70; in default; initial 0. aka 7a,25-Dihydroxy-3-oxocholest-4-en-26-oic acid; 7alpha,25-diH,3O-CA Found in human plasma and cerebrospinal fluid (CSF) [PMID:29960034]; reduced levels found in Alzheimers disease.
- 7α-Hydroxy-3-oxochol-
4-en-24-oyl-glycine: symbol species_71; in Peroxisomal side-chain shortening; initial 0
- 7α,(25R)26−Dihydroxycholest
-4-en-3-one: symbol species_72; in default; initial 0. aka (25R)-7alpha,26-dihydroxycholest-4-en-3-one
- 3β,7β-Dihydroxycholest-5-en(25R)26-oic acid: symbol species_73; in default; initial 0
- HSD11B1: symbol species_74; in default; initial 0; UniProt P28845 HSD11B1
- 7α,12α−Dihydroxy-5β-cholestan
-3-one: symbol species_75; in default; initial 0. aka 7alpha,12alpha-dihydroxy-5beta-cholestan-3-one
- CYP3A4 [default]: symbol species_76; initial 0; hgnc CYP3A4. Alternative protein to CH25H for hydroxylation
- ACOX2 [Peroxisomal side-chain shortening]: symbol species_77; initial 0; hgnc ACOX2
- DHCR7 [default]: symbol species_78; initial 0; UniProt Q9UBM7 DHCR7
- 5,6-epoxycholesterol
sulfate: symbol species_79; in default; initial 0
- 7α,12α-Dihydroxy-3-oxo-5β-
cholestan-(25R)26-oic acid: symbol species_80; in default; initial 0. aka 7α,12α-diHydroxy-3-oxo-5β-cholestan-(25R)26-oic acid
-  7α-Hydroxy-3-oxocholest-4-en
-(25R)26-oyl-CoA: symbol species_81; in Peroxisomal side-chain shortening; initial 0. aka 7α-Hydroxy-3-oxocholest-4-en-(25R)26-oyl-CoA
- SULT2B1: symbol species_82; in default; initial 0; UniProt O00204 SULT2B1
- DBP [Peroxisomal side-chain shortening]: symbol species_83; initial 0; hgnc DBP. D-biofinctional protein; aka MFE2, HSD17B4
- 5β-Cholestane-3α,7α,12α−triol: symbol species_84; in default; initial 0. aka 5beta-cholestane-3alpha,7alpha,12alpha-triol ; trihydroxycoprostane
- 7α-Hydroxy-3-oxocholest
-4-en-(25S)26-oyl-CoA: symbol species_85; in Peroxisomal side-chain shortening; initial 0. aka 7α-Hydroxy-3-oxocholest-4-en-(25S)26-oyl-CoA
- 3β,7β-Dihydroxychol-5-en-24-oic acid: symbol species_86; in default; initial 0
- 7β-Hydroxycholesterol: symbol species_87; in default; initial 0. AKA 7β-hydroxycholesterol (7β-HC)
- a9dc0: symbol species_88; in Peroxisomal side-chain shortening; initial 0
- ba536: symbol species_89; in default; initial 0
- 7α,12α−Dihydroxycholest
-4-en-3-one: symbol species_90; in default; initial 0. aka 7alpha-hydroxycholest-4-en-3-one
- CH25H: symbol species_91; in default; initial 0; UniProt O95992 CH25H. AKA cholesterol 25-hydroxylase
- VLCS (SLC27A2): symbol species_92; in Peroxisomal side-chain shortening; initial 0; hgnc SLC27A2. very-long chain acyl-CoA synthetase expressed mostly in liver and kidney, and present in ER and peroxisome [PMID:24309898, 25409824(mouse)]
-  7α,25-Dihydroxycholesterol: symbol species_93; in default; initial 0. AKA 7α,25-Dihydroxycholesterol Involved in immune response (agonist of G-protein-coupled receptor EBI2 (AKA GPR183)) [PMID: 21796212, 21796211].
- SLOS: symbol species_94; in default; initial 0; OMIM:270400. AKA Smith–Lemli–Opitz syndrome
- CBAS6: symbol species_95; in Peroxisomal side-chain shortening; initial 0; OMIM:617308. AKA BILE ACID SYNTHESIS DEFECT, CONGENITAL, 6; ACOX2Deficiency
- 7α,12α,25-Trihydroxycholest
-4-en-3-one: symbol species_96; in default; initial 0. aka 7α,12α,25-Trihydroxycholest-4-en-3-one
- DHCR7 [default]: symbol species_97; initial 0; UniProt Q9UBM7 DHCR7. "ChEH is a dimer of 7-dehydrocholesterol reductase (DHCR7) and 3β-hydroxysteroid-Δ8-Δ7-isomerase (D8D7I)" the 3beta-hydroxysteroid delta7 reductase (DHCR7), which is the regulatory subunit. [https://en.wikipedia.org/wiki/Cholesterol-5,6-oxide_hydrolase]
- 7α-Hydroxy-3-oxocholest
-4-en-(25R)26-oic acid: symbol species_98; in Peroxisomal side-chain shortening; initial 0. aka 7-Hydroxy-3-oxocholest-4-en-(25R)26-oic acid
- FHCA: symbol species_99; in Peroxisomal side-chain shortening; initial 0; OMIM:607748. AKA HYPERCHOLANEMIA, FAMILIAL;
- 7-Oxocholesterol: symbol species_100; in default; initial 0
- AMACR [default]: symbol species_101; initial 0; hgnc AMACR. alpha-methylacyl-CoA racemase broadly expressed [PMID:24309898, 25409824(mouse)]
- ACOX2 [default]: symbol species_102; initial 0; hgnc ACOX2
- 3beta-hydroxy-7beta-N-acetylglucosaminyl
chol-5-en-24-oyltaurine : symbol species_103; in default; initial 0
- 7α−Hydroxycholest
-4-en-3-one [default]: symbol species_104; initial 0. aka 7α-hydroxycholest-4-en-3-one
- IL-17A: symbol species_105; in default; initial 0; UniProt Q16552 IL17A. "IL-17 familiy is essential in host defense and may play key pathogenic roles in autoimmune diseases." [PMID: 25092323]
- ChEH: symbol species_106; in default; initial 0; UniProt P34913 EPHX2. AKA cholesterol epoxide hydrolase (ChEH); EC: 3.3.2.11 "ChEH is a dimer of 7-dehydrocholesterol reductase (DHCR7) and 3β-hydroxysteroid-Δ8-Δ7-isomerase (D8D7I)"
- Dendrogenin A: symbol species_107; in default; initial 0. AKA Dendrogenin A
- AMACRD: symbol species_108; in Peroxisomal side-chain shortening; initial 0; OMIM:614307. AKA ALPHA-METHYLACYL-CoA RACEMASE DEFICIENCY
- AMACR [Peroxisomal side-chain shortening]: symbol species_109; initial 0; hgnc AMACR. alpha-methylacyl-CoA racemase broadly expressed [PMID:24309898, 25409824(mouse)]
- SULT2A1: symbol species_110; in default; initial 0; UniProt Q06520 SULT2A1
- CYP7B1 [default]: symbol species_111; initial 0; UniProt O75881 CYP7B1
- 7-Oxocholesterol and
7β-Hydroxycholesterol pathways: symbol species_112; in default; initial 0
- 7α,24S-Dihydroxy-3-oxocholest-
4-en-(25R)26-oyl CoA: symbol species_113; in Peroxisomal side-chain shortening; initial 0
- 7α-Hydroxy-3-oxocholest-
4,24(E)-dien-26-oyl-CoA: symbol species_114; in Peroxisomal side-chain shortening; initial 0
- HSD3B7 [default]: symbol species_115; initial 0; UniProt Q9H2F3 HSD3B7
- CYP7B1 [default]: symbol species_116; initial 0; UniProt O75881 CYP7B1
- CYP7A1: symbol species_117; in default; initial 0; UniProt P22680 CYP7A1. cholesterol 7 alpha-hydroxylase, the rate-limiting enzyme in bile acid biosynthesis. "the transcript of which is almost exclusively expressed in liver" [PMID:31698146]
- LXR-alpha [default]: symbol species_118; initial 0; UniProt P13133 PETE
- ACOT11: symbol species_119; in default; initial 0; UniProt Q8WXI4 ACOT11
- ACOT7: symbol species_120; in default; initial 0; UniProt O00154 ACOT7
- HSDB: symbol species_121; in default; initial 0; OMIM:201810. AKA 3-BETA-HSD DEFICIENCY
- 3β,7α-Dihydroxycholest
-5-en-(25R)26-oic 
acid: symbol species_122; in default; initial 0. Aka 3β,7α-dihydroxycholest-5-en-(25R)26-oic acid
- LXR-beta [default]: symbol species_123; initial 0; UniProt P55055 NR1H2
- IL-17E: symbol species_124; in default; initial 0; UniProt Q9H293 IL25. "IL-17 familiy is essential in host defense and may play key pathogenic roles in autoimmune diseases." [PMID: 25092323]
- IL-17C: symbol species_125; in default; initial 0; UniProt Q9P0M4 IL17C. "IL-17 familiy is essential in host defense and may play key pathogenic roles in autoimmune diseases." [PMID: 25092323]
- 7α(25S)26-
Dihydroxycholesterol: symbol species_126; in default; initial 0. aka 7α,(25S)26-dihydroxycholesterol
- ACOT6: symbol species_127; in default; initial 0; UniProt Q3I5F7 ACOT6
- ACOT [default]: symbol species_128; initial 0; EC 3.1.2.2. acyl-CoA thioesterase are a group of enzymes
- D8D7I: symbol species_129; in default; initial 0; UniProt Q15125 EBP. "ChEH is a dimer of 7-dehydrocholesterol reductase (DHCR7) and 3β-hydroxysteroid-Δ8-Δ7-isomerase (D8D7I)" also known as the emopamyl binding protein (EBP), which is the catalytic subunit [https://en.wikipedia.org/wiki/Cholesterol-5,6-oxide_hydrolase]
- 3beta-hydroxy-7beta-N-acetylglucosaminyl
chol-5-en-24-oylglycine: symbol species_130; in default; initial 0
- INSIG: symbol species_131; in default; initial 0; UniProt O15503 INSIG1
- ACOT12: symbol species_132; in default; initial 0; UniProt Q8WYK0 ACOT12
- 7α,12α,(25R)26-
Trihydroxy-5β-
cholestan-3-one: symbol species_133; in default; initial 0. aka 7α,12α,(25R)26-TriHydroxy-5β-cholestan-3-one
- 7α,25-Dihydroxycholesterol: symbol species_134; in default; initial 0. aka 7α,25-dihydroxycholesterol "the most potent EBI2 agonist 7α,25-dihydroxycholesterol (7α,25-diHC))" [PMID:31698146]
- SPG5: symbol species_135; in default; initial 0; OMIM:270800. AKA hereditary spastic paresis type 5
- 3β-Hydroxycholest
-5-en-(25R)-26-oic
acid: symbol species_136; in default; initial 0. "AKA (25R)-3beta-hydroxycholest-5-en-26-oic acid; 3β-HC-5-en-(25R)26-oic acid "Pathway starting from this metabolite to 3β,7alpha-HCA is considered the acidic or alternative PW of bile acid biosynthesis" [PMID:31698146,12543708]
- CYP3A4 [default]: symbol species_137; initial 0; UniProt P08684 CYP3A4. Reaction also occurs in mouse: CYP3A11